N-benzyloxycarbonylprolylprolinal
Mus musculus, Comparative Toxicogenomics Database, MeSH C038541

N-benzyloxycarbonylprolylprolinal affects the metabolism of protein:
- Agt (PMID 27649628)

Interactions in context:
- ACE2 protein affects the reaction [[[Lisinopril co-treated with Thiorphan co-treated with N-benzyloxycarbonylprolylprolinal] affects the metabolism of AGT protein] which results in decreased abundance of angiotensin I (1-7)] (PMID 27649628)
- ACE2 protein affects the reaction [[N-benzyloxycarbonylprolylprolinal affects the metabolism of AGT protein] which results in decreased abundance of angiotensin I (1-7)] (PMID 27649628)
- [Lisinopril co-treated with Thiorphan co-treated with N-benzyloxycarbonylprolylprolinal] affects the metabolism of AGT protein (PMID 27649628)
- [[Lisinopril co-treated with Thiorphan co-treated with N-benzyloxycarbonylprolylprolinal] affects the metabolism of AGT protein] which results in decreased abundance of angiotensin I (1-7) (PMID 27649628)
- [N-benzyloxycarbonylprolylprolinal affects the metabolism of AGT protein] which results in decreased abundance of angiotensin I (1-7) (PMID 27649628)
- N-benzyloxycarbonylprolylprolinal affects the reaction [PRCP protein affects the reaction [AGT protein results in increased abundance of angiotensin I (1-7)]] (PMID 31786979)
- N-benzyloxycarbonylprolylprolinal inhibits the reaction [AGT protein results in increased abundance of angiotensin I (1-7)] (PMID 31786979)
- N-benzyloxycarbonylprolylprolinal promotes the reaction [[2-(1-carboxy-2-(3-(3,5-dichlorobenzyl)-3H-imidazol-4-yl)ethylamino)-4-methylpentanoic acid affects the metabolism of AGT protein] which results in decreased abundance of angiotensin I (1-7)] (PMID 27649628)
